MNXR97977: Ethanesulfonate transport via ABC system (periplasm)

Reaction: H(+) (MNXM1) [side 1] + ADP (MNXM40333) [side 1] + ethane-1-sulfonate (MNXM7343) [side 1] + phosphate (MNXM9) [side 1] = ATP (MNXM3) [side 1] + ethane-1-sulfonate (MNXM7343) [side 2] + H2O (WATER) [side 1]
Mass and charge balanced. Transport between compartments.
Compounds:
- H(+) (MNXM1; mnx:PROTON), H, charge 1, SMILES [H+]
- ADP (MNXM40333; chebi:456216), C10H12N5O10P2, charge -3, SMILES NC1=NC=NC2=C1N=CN2[C@@H]1O[C@H](COP(=O)([O-])OP(=O)([O-])[O-])[C@@H](O)[C@H]1O
- ethane-1-sulfonate (MNXM7343; chebi:61909), C2H5O3S, charge -1, SMILES CCS(=O)(=O)[O-]
- phosphate (MNXM9; chebi:43474), HO4P, charge -2, SMILES [H]OP(=O)([O-])[O-]
- ATP (MNXM3; chebi:30616), C10H12N5O13P3, charge -4, SMILES NC1=NC=NC2=C1N=CN2[C@@H]1O[C@H](COP(=O)([O-])OP(=O)([O-])OP(=O)([O-])[O-])[C@@H](O)[C@H]1O
- H2O (WATER; mnx:WATER), H2O, charge 0, SMILES [H]O[H]

The same reaction in each source database:
- BiGG ETHSO3abcpp (Ethanesulfonate transport via ABC system (periplasm)): ADP C10H12N5O10P2 [cytosol] + Ethanesulfonate [cytosol] + H+ [cytosol] + Phosphate [cytosol] = ATP C10H12N5O13P3 [cytosol] + H2O H2O [cytosol] + Ethanesulfonate [periplasm]
- BiGG ETHSabc (Ethanesulfonate transport via ABC system): ADP C10H12N5O10P2 [cytosol] + H+ [cytosol] + Phosphate [cytosol] + Ethanesulfonate C2H5O3S [cytosol] = ATP C10H12N5O13P3 [cytosol] + H2O H2O [cytosol] + Ethanesulfonate C2H5O3S [extracellular]
- ModelSEED rxn05552 (ethanesulfonate transport via ABC system; ETHSabc; transport of ethane sulfonate (primary active atp)): H2O [inside] + ATP [inside] + ethanesulfonate [outside] = ADP [inside] + Phosphate [inside] + H+ [inside] + ethanesulfonate [inside]
- ModelSEED rxn08425 (ethanesulfonate transport via ABC system (periplasm); ETHSO3abcpp; ethanesulfonate transport via ABC system; transport of ethane sulfonate (primary active atp)): H2O [inside] + ATP [inside] + ethanesulfonate [outside] = ADP [inside] + Phosphate [inside] + H+ [inside] + ethanesulfonate [inside]
- VMH ETHSO3abc: Water [cytosol] + ATP [cytosol] + ethanesulfonate [extracellular] => h [cytosol] + ADP [cytosol] + hydrogenphosphate [cytosol] + ethanesulfonate [cytosol]
- VMH ETHSO3abcpp: Water [cytosol] + ATP [cytosol] + ethanesulfonate [periplasm] => h [cytosol] + ADP [cytosol] + hydrogenphosphate [cytosol] + ethanesulfonate [cytosol]
